Caption: NQO1 catalyzes the obligatory 2-electron reduction of estrogen quinones to catechol estrogens which can then be conjugated and excreted. In doing so, NQO1 diverts the electrophilic quinones from participating in potentially deleterious processes that could lead to: (i) formation of depurinating mutagenic DNA adducts, (ii) sulfhydryl depletion, or (iii) one-electron reduction generating semiquinones and various reactive oxygen intermediates arising from redox cycling. In addition, the estrogen quinones themselves induce the gene expression of NQO1 and the synthesis of glutathione via the Keap1/Nrf2/ARE pathway. COMT, catechol O-methyl transferase; GSH/GST, glutathione/glutathione S-transferase; P450 R, cytochrome P450 reductase; SOD, superoxide dismutase. Adapted (with modifications) from Reference .
Paper: NAD(P)H:quinone acceptor oxidoreductase 1 (NQO1), a multifunctional antioxidant enzyme and exceptionally versatile cytoprotector. Albena T. Dinkova-Kostova, et al. Arch Biochem Biophys. ;501(1):116-123. PMC2930038, Figure 5
Pathway figure: NAD(P)H:quinone acceptor oxidoreductase 1 (NQO1), a multifunctional antioxidant enzyme and exceptionally versatile cytoprotector
